Pathway figure: Bioenergetic metabolites differ significantly between the Boxers and Chihuahuas
Paper: Cellular energetics and mitochondrial uncoupling in canine aging. Justin W. Nicholatos, et al. GeroScience. 2019 Apr;41(2):229-242. PMC6544733, Fig. 5
Text mining of the figure suggests these Homo sapiens genes: C3, C5, C2, C6

Caption: Bioenergetic metabolites differ significantly between the Boxers and Chihuahuas. Boxplots from left to right: Chihuahuas, Chihuahua-mixed, Labradors, and Boxers. Raw metabolite values were normalized to protein concentrations and averaged across three replicates for every donor cell line. Asterisk indicates significant difference, in the respective metabolite, between the Boxers and Chihuahuas. a Glycolysis and citric acid cycle metabolite pathway schematic. b Fold enrichment of significantly different acylcarnitines between the Boxers and Chihuahuas (Labradors had intermediate concentrations for all acylcarnitines, see Supplemental File for raw data and fibroblast donor information)
